cellulose-polysulfatase
EC 3.1.6.7
Class: Hydrolases > Acting on ester bonds > Sulfuric-ester hydrolases
Systematic name: cellulose-sulfate sulfohydrolase

Reaction:
- Hydrolysis of the 2- and 3-sulfate groups of the polysulfates of cellulose and charonin

History:
- EC 3.1.6.7 created 1965

References:
- TAKAHASHI N and EGAMI F. Hydrolysis of polysaccharide sulphate esters by a sulphatase preparation from Charonia lampas. Biochem J 80:384-6 (1961) PMID:13774882
